MNXR186209: reaction in the MetaNetX namespace

Reaction: acetyl-CoA + L-valyl group = CoA
Not balanced or not checked.
Compounds:
- acetyl-CoA (MNXM1104266; chebi:57288), C23H34N7O17P3S, charge -4, SMILES CC(=O)SCCNC(=O)CCNC(=O)[C@H](O)C(C)(C)COP(=O)([O-])OP(=O)([O-])OC[C@H]1O[C@@H](N2C=NC3=C2N=CN=C3N)[C@H](O)[C@@H]1OP(=O)([O-])[O-]
- L-valyl group (MNXM59592; chebi:32853), C5H10NO*, charge 0, SMILES [*]C(=O)[C@@H](N)C(C)C
- CoA (MNXM727276; chebi:57287), C21H32N7O16P3S, charge -4, SMILES CC(C)(COP(=O)([O-])OP(=O)([O-])OC[C@H]1O[C@@H](N2C=NC3=C2N=CN=C3N)[C@H](O)[C@@H]1OP(=O)([O-])[O-])[C@@H](O)C(=O)NCCC(=O)NCCS

The same reaction in each source database:
- ModelSEED rxn45279: Acetyl-CoA + N-terminal-L-valine = CoA + H+
